Pathway figure: Sending mixed signals: Cilia-dependent signaling during development and disease
Paper: Sending mixed signals: Cilia-dependent signaling during development and disease. Kelsey H. Elliott, et al. Dev Biol. ;447(1):28-41. PMC6136992, F2
Automatic matches of the figure's words to Homo sapiens gene names (unchecked): SHH, INPP5E, SUFU, GPR161, SMO, EVC2

Caption: Activity of Hh pathway components in the (A) presence and (B) absence of Shh. (C) Loss of Inpp5e dampens the ability of the cilium to transduce a Shh signal, thus rendering the cilia “desensitized”. (D) Loss of EvC/EvC2 prevents Gli2/3 dissociation from Sufu, thus preventing transcription of downstream targets and generating a cilium “desensitized” to a Shh signal.
